# Darunavir propylene glycolate
KEGG drug D12752

[Properties]
* Formula: C27H37N3O7S. C3H8O2
* Exact mass: 623.2877
* Mol weight: 623.76

[Efficacy]
* Antiviral, HIV protease inhibitor

[Diseases]
* Human immunodeficiency virus infection

[Targets]
* HIV protease

[Pathways of the targets]
* Viral genome structure (ko03230)
* Viral life cycle - HIV-1 (ko03250)
* Virion - Human immunodeficiency virus (ko03260)

[Metabolism]
* Enzyme: CYP3A4

[Interactions]
* CYP inhibition: CYP3A4

[Class]
* Antiviral
* DG03107  Anti-HIV agent
* DG01647  HIV protease inhibitor
* Metabolizing enzyme substrate
* DG01633  CYP3A/CYP3A4 substrate
* DG02913  CYP3A4 substrate
* Metabolizing enzyme inhibitor
* DG02852  CYP3A/CYP3A4 inhibitor
* DG01522  CYP3A4 inhibitor

[Classification]
* Anatomical Therapeutic Chemical (ATC) classification > J ANTIINFECTIVES FOR SYSTEMIC USE > J05 ANTIVIRALS FOR SYSTEMIC USE > J05A DIRECT ACTING ANTIVIRALS > J05AE Protease inhibitors > J05AE10 Darunavir
* Drug groups > Antiviral > DG03107  Anti-HIV agent > DG01647  HIV protease inhibitor > DG00659  Darunavir
* Drug groups > Metabolizing enzyme substrate > DG01633  CYP3A/CYP3A4 substrate > DG02913  CYP3A4 substrate > DG00659  Darunavir
* Drug groups > Metabolizing enzyme inhibitor > DG02852  CYP3A/CYP3A4 inhibitor > DG01522  CYP3A4 inhibitor > DG00659  Darunavir
* Drug metabolizing enzymes and transporters [br08309.html] > Drug metabolizing enzymes

[Comment]
* ATC code: J05AE10
* Chemical structure group: DG00659
* Product (DG00659): D03656<US> D06478<JP/US> D12637<US> D12752<US>

[Cross-references]
* CAS: 1447721-06-3
* PubChem: 497621165
